Pathway figure: The cuticle collagen biogenesis pathway in C
Paper: PMC4095051
